RHEA:18241: lysine 5,6-aminomutase

Enzyme classification: EC 5.4.3.3, lysine 5,6-aminomutase
Equation: D-lysine = (2R,5S)-2,5-diaminohexanoate
Participants:
- D-lysine [D-lysinium(1+)]: CHEBI:32557; formula C6H15N2O2, charge 1; SMILES [NH3+]CCCC[C@@H]([NH3+])C(=O)[O-]
- (2R,5S)-2,5-diaminohexanoate [(2R,5S)-2,5-diammoniohexanoate]: CHEBI:137487; formula C6H15N2O2, charge 1; SMILES C[C@H]([NH3+])CC[C@@H]([NH3+])C(=O)[O-]
Reaction SMILES (left to right): [NH3+]CCCC[C@@H]([NH3+])C(=O)[O-]>>C[C@H]([NH3+])CC[C@@H]([NH3+])C(=O)[O-]
Status: approved, chemically balanced.
Gene Ontology function: GO:0047826 D-lysine 5,6-aminomutase activity
Cross-references: MetaCyc D-LYSINE-56-AMINOMUTASE-RXN; KEGG R02852

Enzymes curated in Swiss-Prot (4 proteins, 2 organisms):
- Acetoanaerobium sticklandii (strain ATCC 12662 / DSM 519 / JCM 1433 / CCUG 9281 / NCIMB 10654 / HF) (Clostridium sticklandii): kamE, Lysine 5,6-aminomutase beta subunit (E3PRJ4; experimental; PMID:10617592, PMID:11318641); kamD, Lysine 5,6-aminomutase alpha subunit (E3PRJ5; experimental; PMID:10617592, PMID:11318641)
- Fusobacterium nucleatum subsp. nucleatum (strain ATCC 25586 / DSM 15643 / BCRC 10681 / CIP 101130 / JCM 8532 / KCTC 2640 / LMG 13131 / VPI 4355): FN1863, Lysine 5,6-aminomutase alpha subunit (Q8RHX7; by similarity); FN1862, Lysine 5,6-aminomutase beta subunit (Q8RHX8; by similarity)

Literature: PMID:12093296, PMID:19634897
